# Evacetrapib (USAN)
KEGG drug D10121

[Properties]
Formula: C31H36F6N6O2
Exact mass: 638.2804
Mol weight: 638.65

[Efficacy]
Antidyslipidemia, Cholesteryl ester transfer protein inhibitor

[Targets]
CETP

[Classification]
Target-based classification of drugs > Transporters > Other transporters > Channels and pores (TC:1) > CETP

[Comment]
Treatment of high cholesterol and preventing cardiac events

[Cross-references]
CAS: 1186486-62-3
PubChem: 135626839
ChEBI: 188637
LigandBox: D10121
